Gp130 mediated IL-6 family of cytokines signaling pathway
Mutation of STAT1/3 binding sites in gp130FXXQ knock-inmice does not alter hematopoietic stem cell repopulation or self-renewal potential. Zhengqi Wang, et al. Am J Stem Cells. 2012;1(2):146-153. PMC3385990, Figure 3

Gp130 mediated IL-6 family of cytokines signaling pathway. (Left) In the wild type gp130 mouse, IL-6 family of cytokines can activate STAT family proteins especially STAT3 and STAT1 depending on the YXXQ phosphorylation motif on four distinct tyrosines of gp130 or they can activate the SHP-2/ERK MAPK pathway depending on the YXXV phosphorylation motif on Y759 . (Right) In gp130FXXQ knockin mouse, tyrosines at the 767, 814, 905, and 915 YXXQ motifs was blocked by phenylalanine replacement thus preventing STAT family binding to gp130. Therefore, gp130FXXQ mice have lost gp130-mediated STAT1/3 activation. There are three possible explanations: (1) STAT3 is still activated in HSC via non-receptor tyrosine kinase (2) Function of STAT3 is perfectly counterbalanced by STAT1. (3) Function of STAT3 is exactly counterbalanced by unknown effectors that also dock with gp130FXXQ.

Candidate Homo sapiens genes, from OCR of the figure and alias matching: IL6, STAT3, GRB2, SOCS1, SOCS3
